MNXR135665: reaction in the MetaNetX namespace

Reaction: naringin (MNXM1371333) = neohesperidin (MNXM737713)
Not balanced or not checked.
Compounds:
- naringin (MNXM1371333; chebi:28819), C27H32O14, charge 0, SMILES C[C@@H]1O[C@@H](O[C@H]2[C@H](OC3=CC(O)=C4C(=O)C[C@@H](C5=CC=C(O)C=C5)OC4=C3)O[C@H](CO)[C@@H](O)[C@@H]2O)[C@H](O)[C@H](O)[C@H]1O
- neohesperidin (MNXM737713; metacycM:CPD-7074), C28H34O15, charge 0, SMILES COC1=C(O)C=C([C@@H]2CC(=O)C3=C(C=C(O[C@@H]4O[C@H](CO)[C@@H](O)[C@H](O)C4O[C@H]4O[C@@H](C)[C@H](O)[C@@H](O)[C@H]4O)C=C3O)O2)C=C1

The same reaction in each source database:
- ModelSEED rxn07815: Naringin = Neohesperidin
